MNXR207232: reaction in the MetaNetX namespace

Reaction: hydrogencarbonate (MNXM1094693) [side 1] + cholate (MNXM1371683) [side 2] + S-Glutathionyl-Ethacrynic-Acid (MNXM1372797) [side 1] = hydrogencarbonate (MNXM1094693) [side 2] + cholate (MNXM1371683) [side 1] + S-Glutathionyl-Ethacrynic-Acid (MNXM1372797) [side 2]
Mass and charge balanced. Transport between compartments.

The same reaction in each source database:
- VMH r2153: Bicarbonate [cytosol] + Cholate [extracellular] + S-Glutathionyl-Ethacrynic-Acid [cytosol] => Bicarbonate [extracellular] + Cholate [cytosol] + S-Glutathionyl-Ethacrynic-Acid [extracellular]
